CEP55 (Homo sapiens): relations recorded in Comparative Toxicogenomics Database
Pathway Commons computed the links between genes from records about chemicals. Many just mean that two genes share a chemical or a treatment in the cited papers.

CEP55 has its expression controlled by NAT10 [PMID 35877022]; PPARA [PMID 19710929].
CEP55 has its state changed by OGA.
CEP55 is affected by 17beta-estradiol [PMID 19167446]; 2,3,7,8-tetrachlorodibenzodioxine [PMID 21802500, 22298810, 33387578, 34747641]; 2-methylcholine [PMID 21179406]; 2-palmitoylglycerol [PMID 37199045]; 4,4'-sulfonyldiphenol [PMID 31601247]; 5-fluorouracil [PMID 17039268]; Arsenic Trioxide [PMID 20458559]; Enterolactone [PMID 19167446]; FR900359 [PMID 37730182]; MeIQx [PMID 20816883]; N-Nitrosopyrrolidine [PMID 32234424]; N-methyl-4-phenylpyridinium [PMID 24810058]; Resveratrol [PMID 19167446]; acrylamide [PMID 32763439]; aflatoxin B1 [PMID 20106945]; aflatoxin M1 [PMID 30928695]; all-trans-retinoic acid [PMID 23724009, 33167477]; antimycin A [PMID 33512557]; aristolochic acid A [PMID 33212167]; azathioprine [PMID 22623647]; benzo[a]pyrene [PMID 19770486, 20064835, 20713471, 21802500, 32234424, 32417428]; benzo[a]pyrene diol epoxide I [PMID 20382639]; bis(2-chloroethyl) sulfide [PMID 25102026]; bis(2-ethylhexyl) phthalate [PMID 31163220]; bisphenol A [PMID 25181051, 29275510].
CEP55 is affected by boron nitride [PMID 30644070]; cadmium atom [PMID 21120746]; cadmium dichloride [PMID 26472689]; calcitriol [PMID 21592394]; cobalt dichloride [PMID 19320972]; copper(II) sulfate [PMID 19549813]; coumestrol [PMID 19167446]; deguelin [PMID 33512557]; diallyl trisulfide [PMID 34995734]; dibutyl phthalate [PMID 36828243]; dicrotophos [PMID 28302478]; doxorubicin [PMID 30031762]; enzyme inhibitor [PMID 23301498]; ethanol [PMID 20621659]; lucanthone [PMID 21148553]; methamphetamine [PMID 25290377]; nickel atom [PMID 25583101]; ochratoxin A [PMID 29098329]; palbociclib [PMID 22869556]; paracetamol [PMID 22230336]; picoxystrobin [PMID 33512557]; pirinixic acid [PMID 19710929]; piroxicam [PMID 21858171]; progesterone [PMID 18070364, 21795739]; quercetin [PMID 21632981, 35688186].
CEP55 is affected by rotenone [PMID 33512557]; sodium arsenite [PMID 29301061]; sulforaphane [PMID 31838189]; sunitinib [PMID 31533062]; testosterone [PMID 21592394]; thifluzamide [PMID 33512557]; trichostatin A [PMID 28542535]; tunicamycin [PMID 22378314, 29453283]; valproic acid [PMID 25979313]; vorinostat [PMID 27188386]; zoledronic acid [PMID 24714768].